Enzyme: adenosyl-chloride synthase
EC 2.5.1.94
Class: Transferases > Transferring alkyl or aryl groups, other than methyl groups > Transferring alkyl or aryl groups, other than methyl groups (only sub-subclass identified to date)
Systematic name: S-adenosyl-L-methionine:chloride adenosyltransferase
Also called: chlorinase; 5'-chloro-5'-deoxyadenosine synthase

## Reaction
* S-adenosyl-L-methionine + chloride = 5-deoxy-5-chloroadenosine + L-methionine

## Reactions in KEGG
* S-Adenosyl-L-methionine + Cl- <=> 5-Deoxy-5-chloroadenosine + L-Methionine (R09639)

## Substrates
* S-adenosyl-L-methionine; chloride

## Products
* 5-deoxy-5-chloroadenosine; L-methionine

## Comment
* This enzyme, isolated from the marine bacterium Salinispora tropica, catalyses an early step in the pathway leading to biosynthesis of the proteosome inhibitor salinosporamide A. The enzyme is very similar to EC 2.5.1.63, adenosyl-fluoride synthase, but does not accept fluoride.

## Orthologs
* adenosyl-chloride synthase (salL, K21153)

## History
* EC 2.5.1.94 created 2011

## References
* Eustaquio AS et al. Discovery and characterization of a marine bacterial SAM-dependent chlorinase. Nat Chem Biol 4:69-74 (2008) PMID:18059261
